Pathway figure: Model of the signaling responses under iron (Fe) stress in the root
Paper: The Response of the Root Apex in Plant Adaptation to Iron Heterogeneity in Soil. Guangjie Li, et al. Front Plant Sci. 2016;7:344. PMC4800179, F1

Caption: Model of the signaling responses under iron (Fe) stress in the root. Signal locations and physiological pathways of Fe stress are shown. The soil distribution of Fe is highly heterogeneous, Fe stress occurs in both low-Fe and high-Fe environments. To cope with this heterogeneity, plant roots, and in particular the root apex, engage an array of adaptive responses to adjust their morphology and physiology. ① Dynamic changes in root system architecture (RSA) could regulate the exchange surface of the root to enhance or restrict Fe absorption in low-Fe and high-Fe environments, respectively, or alter root growth orientation. ② Roots could secrete protons, and acids such as mugineic acids, and regulate the microbial communities in the rhizosphere to enhance Fe available under deficiency, and facilitate diffusion of molecular oxygen to the root medium to oxidize Fe2+ to Fe3+ under Fe2+ excess. ③ Hormones and other molecules could act in concert, and either downstream or upstream of one other, to affect the Fe-uptake gene expression, tissue Fe homeostasis, and cell-wall components, in response to low-Fe or high-Fe environments (; ,). The root apex represents the most probable site for sensing Fe limitation and excess, and plays an important role in perceiving and transducing Fe signals into physiological and developmental responses. Arrows indicate promotion, and perpendicular lines indicate inhibition. Broken arrows indicate a potential effect or interaction. (A–C) represent each response pathway. ABA, abscisic acid; ACO, 1-aminocyclopropane-1-carboxylic acid oxidase; ACS, 1-aminocyclopropane-1-carboxylic acid synthase; AUX1, auxin-resistant 1; bHLH, basic helix-loop-helix; BR, brassinosteroids; CK, cytokinins; FIT, Fer-like Fe-deficiency-induced transcription factor; FRO, ferric chelate reductase; IRT, Fe-regulated transporter; JA, jasmonic acid; MAs, mugineic acid family; Met, methionine; NO, nitric oxide; O2, molecular oxygen; ROS, reactive oxygen species. Proximal, the root portion that existed at the time of transfer; Distal, the root portion that was established after transfer.
